MNXR160739: Phosphatidylinositol-4-phosphate 5-kinase (16:0/20:5(5Z,8Z,11Z,14Z,17Z))

Reaction: 1-Phosphatidyl-1D-myo-inositol 4,5-bisphosphate(16:0/20:5(5Z,8Z,11Z,14Z,17Z)) (MNXM1093649) + ADP (MNXM40333) = 1-Phosphatidyl-1D-myo-inositol 4-phosphate(16:0/20:5(5Z,8Z,11Z,14Z,17Z)) (MNXM1093667) + ATP (MNXM3)
Not balanced or not checked.

The same reaction in each source database:
- BiGG PI4P5K_PALM_EPA_c (Phosphatidylinositol-4-phosphate 5-kinase (16:0/20:5(5Z,8Z,11Z,14Z,17Z))): ADP C10H12N5O10P2 + H+ + 1-Phosphatidyl-1D-myo-inositol 4,5-bisphosphate(16:0/20:5(5Z,8Z,11Z,14Z,17Z)) = ATP C10H12N5O13P3 + 1-Phosphatidyl-1D-myo-inositol 4-phosphate(16:0/20:5(5Z,8Z,11Z,14Z,17Z))
